Relations of Homo sapiens MSRA in Comparative Toxicogenomics Database, through Pathway Commons
This database curates links between chemicals and genes. Its gene-to-gene pairs are inferred by rule, often only because both genes are linked to the same chemical, so the cited papers may not show a direct effect.

MSRA has its expression controlled by SIRT1 [PMID 23022493].
MSRA has its state changed by AQP7 [PMID 11972053, 32406909]; AQP9 [PMID 11972053, 19341753, 32406909]; AS3MT [PMID 28537708, 32406909]; CTSL [PMID 23968587, 32406909]; GSTO1 [PMID 16930657, 32406909]; PNP [PMID 12928150, 19248796, 32406909]; SLCO1B1 [PMID 16479312, 32406909].
MSRA is affected by 5-aza-2'-deoxycytidine [PMID 23300844]; Aflatoxin B2 alpha [PMID 30157460]; Arsenic [PMID 25304211]; Bisphenol B [PMID 34186270]; Carbon [PMID 25979628]; N-Nitrosopyrrolidine [PMID 32234424]; O-methyleugenol [PMID 32234424]; Resveratrol [PMID 23022493]; S-methylcysteine [PMID 19085252]; Vitamin E [PMID 19244175]; acrylamide [PMID 32763439]; aflatoxin B1 [PMID 19770486, 20106945, 21641981, 27153756, 30157460]; aristolochic acid A [PMID 33212167]; arsenite(3-) [PMID 32406909]; atrazine [PMID 22378314]; benzo[a]pyrene [PMID 19770486, 20106945, 21632981, 21871943, 22316170, 26238291 and 3 more]; benzo[a]pyrene diol epoxide I [PMID 26238291]; benzo[e]pyrene [PMID 30157460]; bis(2-chloroethyl) sulfide [PMID 25102026]; bisphenol A [PMID 31601247]; butanal [PMID 26079696]; cadmium atom [PMID 35301059]; cadmium sulfide [PMID 27866839]; carbamazepine [PMID 25979313]; cerium trichloride [PMID 28954213].
MSRA is affected by cisplatin [PMID 22023808, 23300844, 27392435, 27594783]; copper(II) sulfate [PMID 19549813]; fulvestrant [PMID 31601247]; ivermectin [PMID 32959892]; methapyrilene [PMID 30157460]; nickel atom [PMID 25979628]; nicotinamide [PMID 23022493]; ozone [PMID 35430440]; picloram [PMID 34516295]; propanal [PMID 26079696]; sodium arsenite [PMID 28229933]; sodium dichromate [PMID 17685462]; testosterone [PMID 33359661]; tunicamycin [PMID 29453283]; valproic acid [PMID 29154799].
MSRA is in a complex with G3BP1.